MNXR145468: Lysophospholipase L2 (2-acylglycerophosphoethanolamine, n-C18:0)

Reaction: glycerophosphatidylethanolamine (MNXM1364224) + H(+) (MNXM1) + octadecanoate (MNXM236) = 2-octadecanoyl-sn-glycero-3-phosphoethanolamine zwitterion (MNXM34811) + H2O (WATER)
Mass and charge balanced.
Compounds:
- glycerophosphatidylethanolamine (MNXM1364224; chebi:52330), C5H14NO6P, charge 0, SMILES NCCOP(=O)(O)OCC(O)CO
- H(+) (MNXM1; mnx:PROTON), H, charge 1, SMILES [H+]
- octadecanoate (MNXM236; chebi:25629), C18H35O2, charge -1, SMILES CCCCCCCCCCCCCCCCCC(=O)[O-]
- 2-octadecanoyl-sn-glycero-3-phosphoethanolamine zwitterion (MNXM34811; chebi:133144), C23H48NO7P, charge 0, SMILES CCCCCCCCCCCCCCCCCC(=O)O[C@H](CO)COP(=O)([O-])OCC[NH3+]
- H2O (WATER; mnx:WATER), H2O, charge 0, SMILES [H]O[H]
EC numbers: 3.1.1.5 (lysophospholipase)

The same reaction in each source database:
- BiGG LPLIPAL2E180 (Lysophospholipase L2 (2-acylglycerophosphoethanolamine, n-C18:0)): Sn-Glycero-3-phosphoethanolamine + H+ + Octadecanoate (n-C18:0) = 2-Acyl-sn-glycero-3-phosphoethanolamine (n-C18:0) + H2O H2O
- VMH LPLIPAL2E180: Water + 2-Acyl-sn-glycero-3-phosphoethanolamine (n-C18:0) => h + octadecanoate (n-C18:0) + sn-Glycero-3-phosphoethanolamine
